MNXR167494: reaction in the MetaNetX namespace

Reaction: hexadecanoyl-CoA + 1'-[1,2-diacyl-sn-glycero-3-phospho],3'-[1-acyl-sn-glycero-3-phospho]-glycerol = 1'-[1,2-diacyl-sn-glycero-3-phospho],3'-[1-acyl,2-hexadecanoyl-sn-glycero-3-phospho]-glycerol + CoA
Mass and charge balanced.
Compounds:
- hexadecanoyl-CoA (MNXM1106160; chebi:57379), C37H62N7O17P3S, charge -4, SMILES CCCCCCCCCCCCCCCC(=O)SCCNC(=O)CCNC(=O)[C@H](O)C(C)(C)COP(=O)([O-])OP(=O)([O-])OC[C@H]1O[C@@H](N2C=NC3=C2N=CN=C3N)[C@H](O)[C@@H]1OP(=O)([O-])[O-]
- 1'-[1,2-diacyl-sn-glycero-3-phospho],3'-[1-acyl-sn-glycero-3-phospho]-glycerol (MNXM733508; chebi:64743), C12H17O16P2*3, charge -2, SMILES [*]C(=O)OC[C@@H](O)COP(=O)([O-])OCC(O)COP(=O)([O-])OC[C@@H](COC([*])=O)OC([*])=O
- 1'-[1,2-diacyl-sn-glycero-3-phospho],3'-[1-acyl,2-hexadecanoyl-sn-glycero-3-phospho]-glycerol (MNXM146729; chebi:75994), C28H47O17P2*3, charge -2, SMILES [*]C(=O)OC[C@H](COP(=O)([O-])OCC(O)COP(=O)([O-])OC[C@@H](COC([*])=O)OC(=O)CCCCCCCCCCCCCCC)OC([*])=O
- CoA (MNXM727276; chebi:57287), C21H32N7O16P3S, charge -4, SMILES CC(C)(COP(=O)([O-])OP(=O)([O-])OC[C@H]1O[C@@H](N2C=NC3=C2N=CN=C3N)[C@H](O)[C@@H]1OP(=O)([O-])[O-])[C@@H](O)C(=O)NCCC(=O)NCCS

The same reaction in each source database:
- Rhea 38631: 1'-[1,2-diacyl-sn-glycero-3-phospho],3'-[1-acyl-sn-glycero-3-phospho]-glycerol + hexadecanoyl-CoA = 1'-[1,2-diacyl-sn-glycero-3-phospho],3'-[1-acyl,2-hexadecanoyl-sn-glycero-3-phospho]-glycerol + CoA
